MNXR203723: reaction in the MetaNetX namespace

Reaction: N(alpha)-acetyl-L-methionyl-L-alanyl-L-serine (MNXM1412595) + H2O (WATER) = L-alanyl-L-serine (MNXM731007) + N-acetyl-L-methionine (MNXM731431)
Mass and charge balanced.

The same reaction in each source database:
- Rhea 83503: N(alpha)-acetyl-L-methionyl-L-alanyl-L-serine + H2O = L-alanyl-L-serine + N-acetyl-L-methionine
